MNXR206508: reaction in the MetaNetX namespace

Reaction: D-Arginyl-L-arginyl-D-glutaminyl-L-phenylalanine (MNXM1103555) + Dynorphin A (1-5) (MNXM164752) + 3 H(+) (MNXM1) + Dynorphin B (10-13) (MNXM51740) = dynorphin B (MNXM1560330) + 2 H2O (WATER)
Mass and charge balanced.
Compounds:
- D-Arginyl-L-arginyl-D-glutaminyl-L-phenylalanine (MNXM1103555; chebi:177679), C26H43N11O6, charge 0, SMILES NC(=O)CC[C@@H](NC(=O)[C@H](CCCN=C(N)N)NC(=O)[C@H](N)CCCN=C(N)N)C(=O)N[C@@H](CC1=CC=CC=C1)C(=O)O
- Dynorphin A (1-5) (MNXM164752; biggM:CE2751), C28H37N5O7, charge 0, SMILES CC(C)C[C@@H](N=C(O)[C@H](CC1=CC=CC=C1)N=C(O)CN=C(O)CN=C(O)[C@H](N)CC1=CC=C(O)C=C1)C(=O)O
- H(+) (MNXM1; mnx:PROTON), H, charge 1, SMILES [H+]
- Dynorphin B (10-13) (MNXM51740; chebi:169592), C20H39N5O6, charge 0, SMILES CC(C)[C@H](NC(=O)[C@H](N)CCCCN)C(=O)N[C@@H](C(=O)N[C@H](C(=O)O)[C@H](C)O)C(C)C
- dynorphin B (MNXM1560330; vmhM:CE2891), C74H118N21O17, charge 3, SMILES [H]/N=C(/N)NCCC[C@H](N=C(O)[C@H](CCCN/C(N)=N/[H])N=C(O)[C@H](CC(C)C)N=C(O)[C@H](CC1=CC=CC=C1)N=C(O)CN=C(O)CN=C(O)[C@@H]([NH3+])CC1=CC=C(O)C=C1)C(O)=N[C@@H](CCC(=[NH2+])O)C(O)=N[C@@H](CC1=CC=CC=C1)C(O)=N[C@@H](CCCC[NH3+])C(O)=N[C@H](C(O)=N[C@H](C(O)=N[C@H](C(=O)O)[C@@H](C)O)C(C)C)C(C)C
- H2O (WATER; mnx:WATER), H2O, charge 0, SMILES [H]O[H]

The same reaction in each source database:
- VMH RE1064C: 2 Water + dynorphin B => dynorphin A (1-5) + dynorphin B (10-13) + dynorphin B (6-9)
